Reaction: (3S)-6-Hydroxy-3-isopropenyl-heptanoate <=> (3S)-3-Isopropenyl-6-oxoheptanoate
KEGG reaction R06395

Equation
(3S)-6-Hydroxy-3-isopropenyl-heptanoate <=> (3S)-3-Isopropenyl-6-oxoheptanoate

Compounds
(3S)-6-Hydroxy-3-isopropenyl-heptanoate (C11417, C10H18O3)
(3S)-3-Isopropenyl-6-oxoheptanoate (C11419, C10H16O3)

Substrate-product pairs
(3S)-6-Hydroxy-3-isopropenyl-heptanoate / (3S)-3-Isopropenyl-6-oxoheptanoate (RC00117)

Pathways
Limonene degradation (map00903)
Microbial metabolism in diverse environments (map01120)

Comment
unclear reaction
